Data on one enzyme class from the literature (BRENDA) (part 1 of 2)
Reaction: exhibits low specificity towards esters of amino acids with small hydrophobic or aromatic residues at the P1 position
Natural substrates and products in Thermus aquaticus: requires its propeptide ProA to function as an intramolecular chaperone, N-terminal IMC can inhibit aqualysin activity and form a stable complex with subtilisin BPN' [Marie-Claire 2001]
Substrates and products in Thermus aquaticus: casein + H2O -> ? [Green 1993, Tanaka 1998b, Kurosaka 1996, Sakaguchi 2007, Sakaguchi 2008a]; N-benzyloxycarbonyl-L-leucyl-4-nitrophenyl ester + H2O -> N-benzyloxycarbonyl-L-leucine + 4-nitrophenol [Green 1993]; N-succinyl-Ala-Ala-Pro-Phe-4-nitroanilide + H2O -> N-succinyl-Ala-Ala-Pro-Phe + 4-nitroaniline [Kim 1997, Tanaka 1998a, Lin 1999, Lin 1997, Tanaka 1998c, Tanaka 1998d, Tanaka 2000, Tanaka 1999b, Sakaguchi 2007, Sakaguchi 2008a, Sakaguchi 2014]; N-succinyl-Ala-Ala-Ala-4-nitroanilide + H2O -> N-succinyl-Ala-Ala-Ala + 4-nitroaniline [Tanaka 1998a, Tanaka 1998d, Tanaka 1999a, Tanaka 1999b]; N-succinyl-Ala-Ala-Phe-4-nitroanilide + H2O -> N-succinyl-Ala-Ala-Phe + 4-nitroaniline [Tanaka 1998a, Tanaka 1998d]; N-succinyl-Gly-Gly-Phe-4-nitroanilide + H2O -> N-succinyl-Gly-Gly-Phe + 4-nitroaniline [Tanaka 1998a, Tanaka 1998d]; N-succinyl-Phe-Ala-Ala-4-nitroanilide + H2O -> N-succinyl-Phe-Ala-Ala + 4-nitroaniline [Tanaka 1998a, Tanaka 1998d, Tanaka 1999a, Tanaka 1999b]; N-succinyl-Phe-Leu-Ala-4-nitroanilide + H2O -> N-succinyl-Phe-Leu-Ala + 4-nitroaniline [Tanaka 1998a, Tanaka 1998d]; N-succinyl-Phe-Nle-Ala-4-nitroanilide + H2O -> N-succinyl-Phe-Nle-Ala + 4-nitroaniline [Tanaka 1998a, Tanaka 1998c, Tanaka 1998d, Kurosaka 1996]; N-succinyl-Phe-Val-Ala-4-nitroanilide + H2O -> N-succinyl-Phe-Val-Ala + 4-nitroaniline [Tanaka 1998a, Tanaka 1998d]; N-succinyl-Ala-Ala-Val-Ala-4-nitroanilide + H2O -> N-succinyl-Ala-Ala-Val-Ala + 4-nitroaniline [Lin 1997]; N-tert-butyloxycarbonyl-Val-Leu-Gly-Arg-4-nitroanilide + H2O -> ? [Lin 1997]; enzyme has 3 subsites S1, S2 and S3 in its substrate binding site. S1 site prefers alanine and phenylalanine, S2 site prefers alanine and norleucine, S3 site prefers phenylalanine and isoleucine [Tanaka 1998d]; N-succinyl-Ala-Ala-Val-4-nitroanilide + H2O -> N-succinyl-Ala-Ala-Val + 4-nitroaniline [Tanaka 1998d]; N-succinyl-Ala-Pro-Ala-4-nitroanilide + H2O -> N-succinyl-Ala-Pro-Ala + 4-nitroaniline [Tanaka 1998d]; N-succinyl-Gly-betaAla-Ala-4-nitroanilide + H2O -> N-succinyl-Gly-betaAla-Ala + 4-nitroaniline [Tanaka 1998d]; N-succinyl-Ile-betaAla-Ala-4-nitroanilide + H2O -> N-succinyl-Ile-betaAla-Ala + 4-nitroaniline [Tanaka 1998d]; N-succinyl-Ile-Val-Ala-4-nitroanilide + H2O -> N-succinyl-Ile-Val-Ala + 4-nitroaniline [Tanaka 1998d, Tanaka 1999a]; N-succinyl-Leu-betaAla-Ala-4-nitroanilide + H2O -> N-succinyl-Leu-betaAla-Ala + 4-nitroaniline [Tanaka 1998d]; N-succinyl-Phe-betaAla-Ala-4-nitroanilide + H2O -> N-succinyl-Phe-betaAla-Ala + 4-nitroaniline [Tanaka 1998d]
Substrates and products in Thermus aquaticus: N-succinyl-Phe-Val-Leu-4-nitroanilide + H2O -> N-succinyl-Phe-Val-Leu + 4-nitroaniline [Tanaka 1998d]; N-succinyl-Phe-Val-Phe-4-nitroanilide + H2O -> N-succinyl-Phe-Val-Phe + 4-nitroaniline [Tanaka 1998d]; chromogenic succinyl-tripeptide-4-nitroanilide + H2O -> ? [Tanaka 1999a]; preferentially hydrolyzes the ester bond of an alanine ester, but also shows relatively strong activity toward Gly, Trp, Phe and Tyr esters [Matsuzawa 1988]; N-succinyl-Ala-Ala-Ala-4-nitroanilide + H2O -> N-succinyl-Ala-Ala-Ala + 4-nitroaniline (synthetic substrate for elastase) [Matsuzawa 1988]; oxidized insulin chain B + H2O -> ? (cleavage sites are not specific) [Matsuzawa 1988]; N-succinyl-Ala-Ala-Pro-Phe-4-nitroanilide + H2O -> N-succinyl-Ala-Ala-Pro-Phe + 4-nitroaniline (synthetic substrate for subtilisin) [Marie-Claire 2001]; elastin-orcein + H2O -> ? (at 40°C, pH 7.5) [Matsuzawa 2004]; Hammarsten casein + H2O -> ? (at 70°C, pH 7.5-10.4) [Matsuzawa 2004]; exhibits specificity toward ester of amino acids with small haydrophobic or aromatic residues in P1 [Matsuzawa 2004]; oxidized insulin chain B + H2O -> ? (at 40°C, pH 7.5) [Matsuzawa 2004]; Suc-Ala-Ala-Pro-Phe-p-nitroanilide + H2O -> Suc-Ala-Ala-Pro-Phe + p-nitroaniline (at 40°C, pH 7.5) [Matsuzawa 2004]; N-succinyl-Ala-Ala-Pro-Phe-4-nitroanilide + H2O -> ? [Sakaguchi 2008b]
Metals and ions in Thermus aquaticus: Ca2+ (1 mol per mol enzyme) [Lin 1999]; Ca2+ (binds to low-affinity Ca2+ binding site, binding is essential for thermostabilization) [Tanaka 1999a]; La3+ (binds to low-affinity Ca2+ binding site as well as to an additional metal ion-binding site that can also be involved in thermostabilization) [Tanaka 1999a]; Na+ (binds to low-affinity Ca2+ binding site, binding is essential for thermostabilization) [Tanaka 1999a]; Ca2+ (stabilizes, at least two Ca2+-binding sites, i. e. stronger and weaker binding sites, weaker binding site essential for heat stability of the enzyme, Ca2+ bound to the stronger binding site is hardly removed with EDTA) [Matsuzawa 2004]; La3+ (stabilizes) [Matsuzawa 2004]; Nd3+ (stabilizes) [Matsuzawa 2004]; Sr2+ (stabilizes) [Matsuzawa 2004]; Tb3+ (stabilizes) [Matsuzawa 2004]; Ca2+ (required) [Sakaguchi 2014]
Inhibitors (-) in Thermus aquaticus: Cu2+ (inhibits S102H/G131H mutant at 0.76 mM, inhibition can be restored by addition of EDTA) [Tanaka 2000]; Ni2+ (inhibits S102H/G131H mutant at 0.76 mM, inhibition can be restored by addition of EDTA) [Tanaka 2000]; Zn2+ (inhibits S102H/G131H mutant at 0.76 mM, inhibition can be restored by addition of EDTA) [Tanaka 2000]; microbial alkaline protease inhibitor (98% inhibition at 0.001 mg/ml) [Matsuzawa 1988]; Streptomyces subtilisin inhibitor (93% inhibition at 0.001 mg/ml) [Matsuzawa 1988]; Z-Ala-Gly-PheCH2Cl (almost complete inhibition at 0.5 mM) [Matsuzawa 1988]; DFP (strongly inhibits) [Matsuzawa 2004]; N-terminal propeptide of aqualisin I (potent inhibitor) [Matsuzawa 2004]; Streptomyces subtilisin inhibitor (strongly inhibits) [Matsuzawa 2004]; Z-Ala-Gly-Phe-CH2Cl (strongly inhibits) [Matsuzawa 2004]; wheat fluor extract (presence of 0.6 microl wheat flour extract in the aqualysin (1.0 U) activity assay results in 37%, 36%, 32% or 28% lower activities when incubated at 30°C, 40°C, 50°C or 60°C, respectively) [Verbauwhede 2018]
KM in Thermus aquaticus: 0.73 mM for N-succinyl-Ala-Ala-Pro-Phe-4-nitroanilide (pH 7.5, 40°C, G101V mutant) [Tanaka 1998a]; 0.76 mM for N-succinyl-Ala-Ala-Pro-Phe-4-nitroanilide (pH 7.5, 40°C, G101L mutant) [Tanaka 1998a]; 0.91 mM for N-succinyl-Ala-Ala-Phe-4-nitroanilide (pH 7.5, 40°C, wild-type) [Tanaka 1998a]; 1 mM for N-succinyl-Ala-Ala-Phe-4-nitroanilide (pH 7.5, 40°C, G101V mutant) [Tanaka 1998a]; 1.2 mM for N-succinyl-Ala-Ala-Pro-Phe-4-nitroanilide (pH 7.5, 40°C, wild-type) [Tanaka 1998a, Tanaka 1999b]; 1.3 mM for N-succinyl-Ala-Ala-Pro-Phe-4-nitroanilide (pH 7.5, 40°C, G101A mutant) [Tanaka 1998a]; 1.5 mM for N-succinyl-Ala-Ala-Phe-4-nitroanilide (pH 7.5, 40°C, G101L mutant) [Tanaka 1998a]; 1.6 mM for N-succinyl-Gly-Gly-Phe-4-nitroanilide (pH 7.5, 40°C, wild-type) [Tanaka 1998a]; 1.7 mM for N-succinyl-Ala-Ala-Phe-4-nitroanilide (pH 7.5, 40°C, G101A mutant) [Tanaka 1998a]; 3.4 mM for N-succinyl-Gly-Gly-Phe-4-nitroanilide (pH 7.5, 40°C, G101V mutant) [Tanaka 1998a]; 4.2 mM for N-succinyl-Gly-Gly-Phe-4-nitroanilide (pH 7.5, 40°C, G101A mutant) [Tanaka 1998a]; 5.3 mM for N-succinyl-Gly-Gly-Phe-4-nitroanilide (pH 7.5, 40°C, G101L mutant) [Tanaka 1998a]; 36 mM for N-succinyl-Phe-Nle-Ala-4-nitroanilide (pH 7.5, 40°C, wild-type) [Tanaka 1998a]; 39 mM for N-succinyl-Phe-Val-Ala-4-nitroanilide (pH 7.5, 40°C, wild-type) [Tanaka 1998a]; 44 mM for N-succinyl-Phe-Ala-Ala-4-nitroanilide (pH 7.5, 40°C, wild-type) [Tanaka 1998a]; 71 mM for N-succinyl-Phe-Leu-Ala-4-nitroanilide (pH 7.5, 40°C, wild-type) [Tanaka 1998a]; 730 mM for N-succinyl-Phe-Nle-Ala-4-nitroanilide (pH 7.5, 40°C, G101A mutant) [Tanaka 1998a]; 1200 mM for N-succinyl-Phe-Val-Ala-4-nitroanilide (pH 7.5, 40°C, G101A mutant) [Tanaka 1998a]; 0.4 mM for N-succinyl-Ala-Ala-Val-Ala-4-nitroanilide (40°C pH 7.5, N219T mutant) [Lin 1997]; 0.5 mM for N-succinyl-Ala-Ala-Val-Ala-4-nitroanilide (40°C pH 7.5, N219S mutant) [Lin 1997]; 0.7 mM for N-succinyl-Ala-Ala-Val-Ala-4-nitroanilide (40°C pH 7.5, wild-type) [Lin 1997]; 1.1 mM for N-succinyl-Ala-Ala-Pro-Phe-4-nitroanilide (40°C pH 7.5, N219T mutant) [Lin 1997]; 1.3 mM for N-succinyl-Ala-Ala-Pro-Phe-4-nitroanilide (40°C pH 7.5, wild-type) [Lin 1997]; 2.2 mM for N-succinyl-Ala-Ala-Pro-Phe-4-nitroanilide (40°C pH 7.5, N219S mutant) [Lin 1997]; 2.6 mM for N-tert-butyloxycarbonyl-Val-Leu-Gly-Arg-4-nitroanilide (40°C pH 7.5, N219T mutant) [Lin 1997]; 2.7 mM for N-tert-butyloxycarbonyl-Val-Leu-Gly-Arg-4-nitroanilide (40°C pH 7.5, N219S mutant) [Lin 1997]; 2.9 mM for N-tert-butyloxycarbonyl-Val-Leu-Gly-Arg-4-nitroanilide (40°C pH 7.5, wild-type) [Lin 1997]
KM in Thermus aquaticus: 0.036 mM for N-succinyl-Phe-Nle-Ala-4-nitroanilide (pH 7.5, 40°C) [Tanaka 1998c]; 1.2 mM for N-succinyl-Ala-Ala-Pro-Phe-4-nitroanilide (pH 7.5, 40°C) [Tanaka 1998c]; 0.036 mM for N-succinyl-Phe-Nle-Ala-4-nitroanilide (pH 7.4, 40°C) [Tanaka 1998d]; 0.039 mM for N-succinyl-Phe-Val-Ala-4-nitroanilide (pH 7.4, 40°C) [Tanaka 1998d]; 0.04 mM for N-succinyl-Phe-Ala-Ala-4-nitroanilide (pH 7.4, 40°C) [Tanaka 1998d]; 0.064 mM for N-succinyl-Ile-Val-Ala-4-nitroanilide (pH 7.4, 40°C) [Tanaka 1998d]; 0.087 mM for N-succinyl-Phe-Leu-Ala-4-nitroanilide (pH 7.4, 40°C) [Tanaka 1998d]; 0.41 mM for N-succinyl-Phe-Val-Leu-4-nitroanilide (pH 7.4, 40°C) [Tanaka 1998d]; 0.79 mM for N-succinyl-Ala-Pro-Ala-4-nitroanilide (pH 7.4, 40°C) [Tanaka 1998d]; 0.91 mM for N-succinyl-Ala-Ala-Phe-4-nitroanilide (pH 7.4, 40°C) [Tanaka 1998d]; 1.2 mM for N-succinyl-Ala-Ala-Pro-Phe-4-nitroanilide (pH 7.4, 40°C) [Tanaka 1998d]; 1.3 mM for N-succinyl-Ala-Ala-Ala-4-nitroanilide (pH 7.4, 40°C) [Tanaka 1998d]; 1.6 mM for N-succinyl-Gly-Gly-Phe-4-nitroanilide (pH 7.4, 40°C) [Tanaka 1998d]; 1.6 mM for N-succinyl-Ala-Ala-Val-4-nitroanilide (pH 7.4, 40°C) [Tanaka 1998d]; 0.04 mM for N-succinyl-Phe-Ala-Ala-4-nitroanilide (pH 7.5, 40°C, absence of DMSO) [Tanaka 1999a]; 0.064 mM for N-succinyl-Ile-Val-Ala-4-nitroanilide (pH 7.5, 40°C, absence of DMSO) [Tanaka 1999a]; 1 mM for N-succinyl-Ile-Val-Ala-4-nitroanilide (pH 7.5, 40°C, presence of DMSO) [Tanaka 1999a]; 1.1 mM for N-succinyl-Ala-Ala-Ala-4-nitroanilide (pH 7.5, 40°C, absence of DMSO) [Tanaka 1999a]; 2.2 mM for N-succinyl-Phe-Ala-Ala-4-nitroanilide (pH 7.5, 40°C, presence of DMSO) [Tanaka 1999a]; 9.3 mM for N-succinyl-Ala-Ala-Ala-4-nitroanilide (pH 7.5, 40°C, presence of DMSO) [Tanaka 1999a]; 20 mM for N-succinyl-Ala-Ala-Ala-4-nitroanilide (pH 7, 50°C) [Matsuzawa 1988]; 0.044 mM for N-succinyl-Phe-Ala-Ala-4-nitroanilide (pH 7.5, 40°C, wild-type) [Tanaka 1999b]; 0.15 mM for N-succinyl-Phe-Ala-Ala-4-nitroanilide (pH 7.5, 40°C, S202K mutant) [Tanaka 1999b]; 0.24 mM for N-succinyl-Phe-Ala-Ala-4-nitroanilide (pH 7.5, 40°C, S202H mutant) [Tanaka 1999b]; 0.34 mM for N-succinyl-Phe-Ala-Ala-4-nitroanilide (pH 7.5, 40°C, S202E mutant) [Tanaka 1999b]; 0.49 mM for N-succinyl-Ala-Ala-Pro-Phe-4-nitroanilide (pH 7.5, 40°C, G131D mutant) [Tanaka 1999b]; 0.51 mM for N-succinyl-Phe-Ala-Ala-4-nitroanilide (pH 7.5, 40°C, G131K mutant) [Tanaka 1999b]; 0.52 mM for N-succinyl-Phe-Ala-Ala-4-nitroanilide (pH 7.5, 40°C, G131H mutant) [Tanaka 1999b]; 1 mM for N-succinyl-Phe-Ala-Ala-4-nitroanilide (pH 7.5, 40°C, G131D mutant) [Tanaka 1999b]
KM in Thermus aquaticus: 1.1 mM for N-succinyl-Ala-Ala-Pro-Phe-4-nitroanilide (pH 7.5, 40°C, S202E mutant) [Tanaka 1999b]; 1.1 mM for N-succinyl-Ala-Ala-Ala-4-nitroanilide (pH 7.5, 40°C, wild-type) [Tanaka 1999b]; 1.7 mM for N-succinyl-Ala-Ala-Pro-Phe-4-nitroanilide (pH 7.5, 40°C, S202K mutant) [Tanaka 1999b]; 1.8 mM for N-succinyl-Ala-Ala-Pro-Phe-4-nitroanilide (pH 7.5, 40°C, S202H mutant) [Tanaka 1999b]; 1.9 mM for N-succinyl-Ala-Ala-Pro-Phe-4-nitroanilide (pH 7.5, 40°C, G131H mutant) [Tanaka 1999b]; 2 mM for N-succinyl-Ala-Ala-Pro-Phe-4-nitroanilide (pH 7.5, 40°C, G131K mutant) [Tanaka 1999b]; 2.1 mM for N-succinyl-Ala-Ala-Ala-4-nitroanilide (pH 7.5, 40°C, G131D mutant) [Tanaka 1999b]; 2.1 mM for N-succinyl-Ala-Ala-Ala-4-nitroanilide (pH 7.5, 40°C, S202H mutant) [Tanaka 1999b]; 2.3 mM for N-succinyl-Ala-Ala-Ala-4-nitroanilide (pH 7.5, 40°C, G131K mutant) [Tanaka 1999b]; 3.8 mM for N-succinyl-Ala-Ala-Ala-4-nitroanilide (pH 7.5, 40°C, S202E mutant) [Tanaka 1999b]; 7.1 mM for N-succinyl-Ala-Ala-Ala-4-nitroanilide (pH 7.5, 40°C, G131H mutant) [Tanaka 1999b]; 10 mM for N-succinyl-Ala-Ala-Ala-4-nitroanilide (pH 7.5, 40°C, S202K mutant) [Tanaka 1999b]; 0.037 mM for N-succinyl-Phe-Nle-Ala-4-nitroanilide (40°C, pH 7.5, precursor protein) [Kurosaka 1996]; 0.05 mM for N-succinyl-Phe-Nle-Ala-4-nitroanilide (40°C, pH 7.5, mature protein) [Kurosaka 1996]; 0.69 mM for N-succinyl-Ala-Ala-Pro-Phe-4-nitroanilide (wild type enzyme, 40°C, pH 7.5) [Sakaguchi 2007]; 0.72 mM for N-succinyl-Ala-Ala-Pro-Phe-4-nitroanilide (P268T mutant enzyme, 40°C, pH 7.5) [Sakaguchi 2007]; 0.74 mM for N-succinyl-Ala-Ala-Pro-Phe-4-nitroanilide (P7I mutant enzyme, 40°C, pH 7.5) [Sakaguchi 2007]; 0.75 mM for N-succinyl-Ala-Ala-Pro-Phe-4-nitroanilide (P5N mutant enzyme, 40°C, pH 7.5) [Sakaguchi 2007]; 0.79 mM for N-succinyl-Ala-Ala-Pro-Phe-4-nitroanilide (P240N mutant enzyme, 40°C, pH 7.5) [Sakaguchi 2007]; 0.79 mM for N-succinyl-Ala-Ala-Pro-Phe-4-nitroanilide (wild type enzyme, 40°C, pH 7.5) [Sakaguchi 2008a]; 1.37 mM for N-succinyl-Ala-Ala-Pro-Phe-4-nitroanilide (C99S mutant enzyme, 40°C, pH 7.5) [Sakaguchi 2008a]; 2.17 mM for N-succinyl-Ala-Ala-Pro-Phe-4-nitroanilide (C194S P7I mutant enzyme, 40°C, pH 7.5) [Sakaguchi 2008a]; 3.06 mM for N-succinyl-Ala-Ala-Pro-Phe-4-nitroanilide (C99S/C194S mutant enzyme, 40°C, pH 7.5) [Sakaguchi 2008a]; 0.74 mM for N-succinyl-Ala-Ala-Pro-Phe-4-nitroanilide (pH 7.5, 40°C, mutant D183N) [Sakaguchi 2014]; 0.77 mM for N-succinyl-Ala-Ala-Pro-Phe-4-nitroanilide (pH 7.5, 40°C, mutant D138N) [Sakaguchi 2014]
KM in Thermus aquaticus: 0.79 mM for N-succinyl-Ala-Ala-Pro-Phe-4-nitroanilide (pH 7.5, 40°C, wild-type enzyme) [Sakaguchi 2014]; 0.8 mM for N-succinyl-Ala-Ala-Pro-Phe-4-nitroanilide (pH 7.5, 40°C, mutant S277D) [Sakaguchi 2014]; 0.82 mM for N-succinyl-Ala-Ala-Pro-Phe-4-nitroanilide (pH 7.5, 40°C, mutant G61D) [Sakaguchi 2014]; 0.91 mM for N-succinyl-Ala-Ala-Pro-Phe-4-nitroanilide (pH 7.5, 40°C, mutant E237Q) [Sakaguchi 2014]; 0.93 mM for N-succinyl-Ala-Ala-Pro-Phe-4-nitroanilide (pH 7.5, 40°C, mutant G262D) [Sakaguchi 2014]; 0.98 mM for N-succinyl-Ala-Ala-Pro-Phe-4-nitroanilide (pH 7.5, 40°C, mutant D17N) [Sakaguchi 2014]; 0.99 mM for N-succinyl-Ala-Ala-Pro-Phe-4-nitroanilide (pH 7.5, 40°C, mutant D58N) [Sakaguchi 2014]; 1.1 mM for N-succinyl-Ala-Ala-Pro-Phe-4-nitroanilide (pH 7.5, 40°C, mutant D212N) [Sakaguchi 2014]
kcat in Thermus aquaticus: 0.009 s-1 for N-succinyl-Ala-Ala-Phe-4-nitroanilide (pH 7.5, 40°C, G101L mutant) [Tanaka 1998a]; 0.014 s-1 for N-succinyl-Ala-Ala-Pro-Phe-4-nitroanilide (pH 7.5, 40°C, G101L mutant) [Tanaka 1998a]; 0.024 s-1 for N-succinyl-Gly-Gly-Phe-4-nitroanilide (pH 7.5, 40°C, G101L mutant) [Tanaka 1998a]; 0.091 s-1 for N-succinyl-Ala-Ala-Phe-4-nitroanilide (pH 7.5, 40°C, G101V mutant) [Tanaka 1998a]; 0.15 s-1 for N-succinyl-Gly-Gly-Phe-4-nitroanilide (pH 7.5, 40°C, wild-type) [Tanaka 1998a]; 0.17 s-1 for N-succinyl-Gly-Gly-Phe-4-nitroanilide (pH 7.5, 40°C, G101A mutant) [Tanaka 1998a]; 0.18 s-1 for N-succinyl-Phe-Nle-Ala-4-nitroanilide (pH 7.5, 40°C, G101A mutant) [Tanaka 1998a]; 0.18 s-1 for N-succinyl-Phe-Val-Ala-4-nitroanilide (pH 7.5, 40°C, G101A mutant) [Tanaka 1998a]; 0.22 s-1 for N-succinyl-Ala-Ala-Phe-4-nitroanilide (pH 7.5, 40°C, G101A mutant) [Tanaka 1998a]; 0.25 s-1 for N-succinyl-Gly-Gly-Phe-4-nitroanilide (pH 7.5, 40°C, G101V mutant) [Tanaka 1998a]; 0.88 s-1 for N-succinyl-Ala-Ala-Pro-Phe-4-nitroanilide (pH 7.5, 40°C, G101A mutant) [Tanaka 1998a]; 0.9 s-1 for N-succinyl-Ala-Ala-Pro-Phe-4-nitroanilide (pH 7.5, 40°C, G101V mutant) [Tanaka 1998a]; 2.5 s-1 for N-succinyl-Ala-Ala-Phe-4-nitroanilide (pH 7.5, 40°C, wild-type) [Tanaka 1998a]; 3.3 s-1 for N-succinyl-Phe-Leu-Ala-4-nitroanilide (pH 7.5, 40°C, wild-type) [Tanaka 1998a]; 4.7 s-1 for N-succinyl-Phe-Val-Ala-4-nitroanilide (pH 7.5, 40°C, wild-type) [Tanaka 1998a]; 6.08 s-1 for N-succinyl-Ala-Ala-Pro-Phe-4-nitroanilide (pH 7.5, 40°C, G101A mutant) [Tanaka 1998a]; 8.8 s-1 for N-succinyl-Phe-Nle-Ala-4-nitroanilide (pH 7.5, 40°C, wild-type) [Tanaka 1998a]; 11 s-1 for N-succinyl-Phe-Ala-Ala-4-nitroanilide (pH 7.5, 40°C, wild-type) [Tanaka 1998a, Tanaka 1999b]; 9 s-1 for N-succinyl-Ala-Ala-Val-Ala-4-nitroanilide (40°C pH 7.5, N219T mutant) [Lin 1997]; 17 s-1 for N-tert-butyloxycarbonyl-Val-Leu-Gly-Arg-4-nitroanilide (40°C pH 7.5, N219T mutant) [Lin 1997]; 18 s-1 for N-succinyl-Ala-Ala-Val-Ala-4-nitroanilide (40°C pH 7.5, wild-type) [Lin 1997]; 24 s-1 for N-succinyl-Ala-Ala-Val-Ala-4-nitroanilide (40°C pH 7.5, N219S mutant) [Lin 1997]; 26 s-1 for N-tert-butyloxycarbonyl-Val-Leu-Gly-Arg-4-nitroanilide (40°C pH 7.5, wild-type) [Lin 1997]; 42 s-1 for N-tert-butyloxycarbonyl-Val-Leu-Gly-Arg-4-nitroanilide (40°C pH 7.5, N219S mutant) [Lin 1997]; 66 s-1 for N-succinyl-Ala-Ala-Pro-Phe-4-nitroanilide (40°C pH 7.5, N219T mutant) [Lin 1997]; 84 s-1 for N-succinyl-Ala-Ala-Pro-Phe-4-nitroanilide (40°C pH 7.5, wild-type) [Lin 1997]
kcat in Thermus aquaticus: 296 s-1 for N-succinyl-Ala-Ala-Pro-Phe-4-nitroanilide (40°C pH 7.5, N219S mutant) [Lin 1997]; 3.3 s-1 for N-succinyl-Ala-Ala-Pro-Phe-4-nitroanilide (pH 7.5, 40°C) [Tanaka 1998c]; 8.8 s-1 for N-succinyl-Phe-Nle-Ala-4-nitroanilide (pH 7.5, 40°C) [Tanaka 1998c]; 0.047 s-1 for N-succinyl-Ala-Ala-Val-4-nitroanilide (pH 7.4, 40°C) [Tanaka 1998d]; 0.069 s-1 for N-succinyl-Phe-Val-Leu-4-nitroanilide (pH 7.4, 40°C) [Tanaka 1998d]; 0.1 s-1 for N-succinyl-Phe-Ala-Ala-4-nitroanilide (pH 7.4, 40°C) [Tanaka 1998d]; 0.15 s-1 for N-succinyl-Gly-Gly-Phe-4-nitroanilide (pH 7.4, 40°C) [Tanaka 1998d]; 0.48 s-1 for N-succinyl-Ala-Pro-Ala-4-nitroanilide (pH 7.4, 40°C) [Tanaka 1998d]; 1.4 s-1 for N-succinyl-Ala-Ala-Ala-4-nitroanilide (pH 7.4, 40°C) [Tanaka 1998d]; 2.5 s-1 for N-succinyl-Ala-Ala-Phe-4-nitroanilide (pH 7.4, 40°C) [Tanaka 1998d]; 3.3 s-1 for N-succinyl-Ala-Ala-Pro-Phe-4-nitroanilide (pH 7.4, 40°C) [Tanaka 1998d]; 3.6 s-1 for N-succinyl-Phe-Leu-Ala-4-nitroanilide (pH 7.4, 40°C) [Tanaka 1998d]; 5 s-1 for N-succinyl-Phe-Val-Phe-4-nitroanilide (pH 7.4, 40°C) [Tanaka 1998d]; 8.8 s-1 for N-succinyl-Phe-Nle-Ala-4-nitroanilide (pH 7.4, 40°C) [Tanaka 1998d]; 0.1 s-1 for N-succinyl-Phe-Ala-Ala-4-nitroanilide (pH 7.5, 40°C, absence of DMSO) [Tanaka 1999a]; 0.18 s-1 for N-succinyl-Phe-Ala-Ala-4-nitroanilide (pH 7.5, 40°C, presence of DMSO) [Tanaka 1999a]; 1.1 s-1 for N-succinyl-Ala-Ala-Ala-4-nitroanilide (pH 7.5, 40°C, presence of DMSO) [Tanaka 1999a]; 1.3 s-1 for N-succinyl-Ala-Ala-Ala-4-nitroanilide (pH 7.5, 40°C, absence of DMSO) [Tanaka 1999a]; 5 s-1 for N-succinyl-Ile-Val-Ala-4-nitroanilide (pH 7.5, 40°C, absence of DMSO) [Tanaka 1999a]; 8.1 s-1 for N-succinyl-Ile-Val-Ala-4-nitroanilide (pH 7.5, 40°C, presence of DMSO) [Tanaka 1999a]; 2.6 s-1 for N-succinyl-Ala-Ala-Ala-4-nitroanilide (pH 7, 50°C) [Matsuzawa 1988]; 0.11 s-1 for N-succinyl-Phe-Ala-Ala-4-nitroanilide (pH 7.5, 40°C, S202E mutant) [Tanaka 1999b]; 0.11 s-1 for N-succinyl-Phe-Ala-Ala-4-nitroanilide (pH 7.5, 40°C, S202H mutant) [Tanaka 1999b]; 0.5 s-1 for N-succinyl-Ala-Ala-Ala-4-nitroanilide (pH 7.5, 40°C, S202E mutant) [Tanaka 1999b]; 1.1 s-1 for N-succinyl-Phe-Ala-Ala-4-nitroanilide (pH 7.5, 40°C, G131H mutant) [Tanaka 1999b]; 1.2 s-1 for N-succinyl-Ala-Ala-Ala-4-nitroanilide (pH 7.5, 40°C, wild-type) [Tanaka 1999b]; 1.5 s-1 for N-succinyl-Phe-Ala-Ala-4-nitroanilide (pH 7.5, 40°C, G131K mutant) [Tanaka 1999b]; 1.6 s-1 for N-succinyl-Ala-Ala-Ala-4-nitroanilide (pH 7.5, 40°C, S202H mutant) [Tanaka 1999b]
kcat in Thermus aquaticus: 2.4 s-1 for N-succinyl-Ala-Ala-Ala-4-nitroanilide (pH 7.5, 40°C, G131D mutant) [Tanaka 1999b]; 2.9 s-1 for N-succinyl-Phe-Ala-Ala-4-nitroanilide (pH 7.5, 40°C, S202K mutant) [Tanaka 1999b]; 5.4 s-1 for N-succinyl-Ala-Ala-Ala-4-nitroanilide (pH 7.5, 40°C, G131K mutant) [Tanaka 1999b]; 7.3 s-1 for N-succinyl-Ala-Ala-Ala-4-nitroanilide (pH 7.5, 40°C, G131H mutant) [Tanaka 1999b]; 7.9 s-1 for N-succinyl-Ala-Ala-Pro-Phe-4-nitroanilide (pH 7.5, 40°C, G131D mutant) [Tanaka 1999b]; 8.5 s-1 for N-succinyl-Ala-Ala-Ala-4-nitroanilide (pH 7.5, 40°C, S202K mutant) [Tanaka 1999b]; 8.9 s-1 for N-succinyl-Ala-Ala-Pro-Phe-4-nitroanilide (pH 7.5, 40°C, G131H mutant) [Tanaka 1999b]; 9 s-1 for N-succinyl-Ala-Ala-Pro-Phe-4-nitroanilide (pH 7.5, 40°C, G131K mutant) [Tanaka 1999b]; 25 s-1 for N-succinyl-Ala-Ala-Pro-Phe-4-nitroanilide (pH 7.5, 40°C, S202E mutant) [Tanaka 1999b]; 33 s-1 for N-succinyl-Ala-Ala-Pro-Phe-4-nitroanilide (pH 7.5, 40°C, wild-type) [Tanaka 1999b]; 54 s-1 for N-succinyl-Ala-Ala-Pro-Phe-4-nitroanilide (pH 7.5, 40°C, S202H mutant) [Tanaka 1999b]; 144 s-1 for N-succinyl-Ala-Ala-Pro-Phe-4-nitroanilide (pH 7.5, 40°C, S202K mutant) [Tanaka 1999b]; 20400 s-1 for N-succinyl-Phe-Nle-Ala-4-nitroanilide (40°C, pH 7.5, precursor protein) [Kurosaka 1996]; 47400 s-1 for N-succinyl-Phe-Nle-Ala-4-nitroanilide (40°C, pH 7.5, mature protein) [Kurosaka 1996]; 0.24 s-1 for N-succinyl-Ala-Ala-Pro-Phe-4-nitroanilide (wild type enzyme, 40°C, pH 7.5) [Sakaguchi 2007]; 2 s-1 for N-succinyl-Ala-Ala-Pro-Phe-4-nitroanilide (P5N mutant enzyme, 40°C, pH 7.5) [Sakaguchi 2007]; 66.5 s-1 for N-succinyl-Ala-Ala-Pro-Phe-4-nitroanilide (P7I mutant enzyme, 40°C, pH 7.5) [Sakaguchi 2007]; 72.1 s-1 for N-succinyl-Ala-Ala-Pro-Phe-4-nitroanilide (P5N mutant enzyme, 40°C, pH 7.5) [Sakaguchi 2007]; 85.2 s-1 for N-succinyl-Ala-Ala-Pro-Phe-4-nitroanilide (P240N mutant enzyme, 40°C, pH 7.5) [Sakaguchi 2007]; 88.7 s-1 for N-succinyl-Ala-Ala-Pro-Phe-4-nitroanilide (P268T mutant enzyme, 40°C, pH 7.5) [Sakaguchi 2007]; 98.1 s-1 for N-succinyl-Ala-Ala-Pro-Phe-4-nitroanilide (wild type enzyme, 40°C, pH 7.5) [Sakaguchi 2007]; 3.2 s-1 for N-succinyl-Ala-Ala-Pro-Phe-4-nitroanilide (C99S/C194S mutant enzyme, 40°C, pH 7.5) [Sakaguchi 2008a]; 6.4 s-1 for N-succinyl-Ala-Ala-Pro-Phe-4-nitroanilide (C194S mutant enzyme, 40°C, pH 7.5) [Sakaguchi 2008a]; 62 s-1 for N-succinyl-Ala-Ala-Pro-Phe-4-nitroanilide (C99S mutant enzyme, 40°C, pH 7.5) [Sakaguchi 2008a]; 80.4 s-1 for N-succinyl-Ala-Ala-Pro-Phe-4-nitroanilide (wild type enzyme, 40°C, pH 7.5) [Sakaguchi 2008a]
kcat in Thermus aquaticus: 91.6 s-1 for N-succinyl-Ala-Ala-Pro-Phe-4-nitroanilide (wild type enzyme, 40°C, pH 7.5) [Sakaguchi 2008a]; 47.2 s-1 for N-succinyl-Ala-Ala-Pro-Phe-4-nitroanilide (pH 7.5, 40°C, mutant G61D) [Sakaguchi 2014]; 53 s-1 for N-succinyl-Ala-Ala-Pro-Phe-4-nitroanilide (pH 7.5, 40°C, mutant D183N) [Sakaguchi 2014]; 59.5 s-1 for N-succinyl-Ala-Ala-Pro-Phe-4-nitroanilide (pH 7.5, 40°C, mutant D138N) [Sakaguchi 2014]; 61.3 s-1 for N-succinyl-Ala-Ala-Pro-Phe-4-nitroanilide (pH 7.5, 40°C, mutant G262D) [Sakaguchi 2014]; 68.5 s-1 for N-succinyl-Ala-Ala-Pro-Phe-4-nitroanilide (pH 7.5, 40°C, mutant D58N) [Sakaguchi 2014]; 73.6 s-1 for N-succinyl-Ala-Ala-Pro-Phe-4-nitroanilide (pH 7.5, 40°C, mutant S277D) [Sakaguchi 2014]; 75.2 s-1 for N-succinyl-Ala-Ala-Pro-Phe-4-nitroanilide (pH 7.5, 40°C, mutant D212N) [Sakaguchi 2014]; 91.6 s-1 for N-succinyl-Ala-Ala-Pro-Phe-4-nitroanilide (pH 7.5, 40°C, wild-type enzyme) [Sakaguchi 2014]; 96.1 s-1 for N-succinyl-Ala-Ala-Pro-Phe-4-nitroanilide (pH 7.5, 40°C, mutant E237Q) [Sakaguchi 2014]; 110 s-1 for N-succinyl-Ala-Ala-Pro-Phe-4-nitroanilide (pH 7.5, 40°C, mutant D17N) [Sakaguchi 2014]
kcat/KM in Thermus aquaticus: 63.6 mM-1 s-1 for N-succinyl-Ala-Ala-Pro-Phe-4-nitroanilide (pH 7.5, 40°C, mutant G61D) [Sakaguchi 2014]; 66.2 mM-1 s-1 for N-succinyl-Ala-Ala-Pro-Phe-4-nitroanilide (pH 7.5, 40°C, mutant G262D) [Sakaguchi 2014]; 68.6 mM-1 s-1 for N-succinyl-Ala-Ala-Pro-Phe-4-nitroanilide (pH 7.5, 40°C, mutant D212N) [Sakaguchi 2014]; 70 mM-1 s-1 for N-succinyl-Ala-Ala-Pro-Phe-4-nitroanilide (pH 7.5, 40°C, mutant D58N) [Sakaguchi 2014]; 71.6 mM-1 s-1 for N-succinyl-Ala-Ala-Pro-Phe-4-nitroanilide (pH 7.5, 40°C, mutant D183N) [Sakaguchi 2014]; 77.3 mM-1 s-1 for N-succinyl-Ala-Ala-Pro-Phe-4-nitroanilide (pH 7.5, 40°C, mutant D138N) [Sakaguchi 2014]; 92.5 mM-1 s-1 for N-succinyl-Ala-Ala-Pro-Phe-4-nitroanilide (pH 7.5, 40°C, mutant S277D) [Sakaguchi 2014]; 105 mM-1 s-1 for N-succinyl-Ala-Ala-Pro-Phe-4-nitroanilide (pH 7.5, 40°C, mutant E237Q) [Sakaguchi 2014]; 113 mM-1 s-1 for N-succinyl-Ala-Ala-Pro-Phe-4-nitroanilide (pH 7.5, 40°C, mutant D17N) [Sakaguchi 2014]; 116 mM-1 s-1 for N-succinyl-Ala-Ala-Pro-Phe-4-nitroanilide (pH 7.5, 40°C, wild-type enzyme) [Sakaguchi 2014]
Function in Thermus aquaticus: evolution (the enzyme belongs to the proteinase K subfamily of enzymes) [Sakaguchi 2014]; the enzyme has six salt bridges, Arg12-Asp183, Asp17-Arg259, Arg31-Asp237, Arg43-Asp212, Asp58-Arg95 and Asp138-Arg169, in its structure. The common salt bridge Asp183-Arg12 is important in maintaining the conformation of proteinase K subfamily enzymes and suggest the importance of proximity between the regions around Asp183 and the N-terminal region around Arg12 [Sakaguchi 2014]
Localisation in Thermus aquaticus: periplasm (most activity) [Kim 1997]; spheroplast (little activity) [Kim 1997]; cytoplasm (60-70% of the deletion mutant enzyme can be found in cytoplasm, whereas only 30% of the wild-type enzyme is cytoplasmic) [Kim 2000]; membrane [Kim 2000]; membrane (precursor protein) [Kurosaka 1996]; soluble (mature protein) [Kurosaka 1996]
Source tissue in Thermus aquaticus: commercial preparation [Verbauwhede 2018]
Post-translational modification in Thermus aquaticus: proteolytic modification (intermolecular autocatalytic activation upon heat treatment at 70°C) [Tanaka 1999a]; proteolytic modification (intramolecular self-processing mechanism) [Kurosaka 1996]; proteolytic modification [Sakaguchi 2008b]
Variants in Thermus aquaticus: C5A/C8A (intracellular distribution similar to wild-type enzyme) [Kim 2000]; C5S/C8S (intracellular distribution similar to wild-type enzyme) [Kim 2000]; G101A (catalytic efficiencies for bulky amino acid residues in P2 site such as valine and lucine drastically decreased) [Tanaka 1998a]; G101L (reduced catalytic efficiencies for any substrate) [Tanaka 1998a]; G101V (catalytic efficiency toward glycine was retained) [Tanaka 1998a]; N219S (increased catalytic activity) [Lin 1997]; N219T (slightly decreased catalytic activity) [Lin 1997]; S102H/G131H (enzyme can be inhibited by metal ions) [Tanaka 2000]; G131D (reduced efficiency for N-succinyl-Phe-Ala-Ala-4-nitroanilide, raised kcat for N-succinyl-Ala-Ala-Ala-4-nitroanilide) [Tanaka 1999b]; G131H (reduced efficiency for N-succinyl-Phe-Ala-Ala-4-nitroanilide, raised kcat for N-succinyl-Ala-Ala-Ala-4-nitroanilide) [Tanaka 1999b]; G131K (reduced efficiency for N-succinyl-Phe-Ala-Ala-4-nitroanilide, raised kcat for N-succinyl-Ala-Ala-Ala-4-nitroanilide) [Tanaka 1999b]; S102E (reduced efficiency for N-succinyl-Phe-Ala-Ala-4-nitroanilide, raised kcat for N-succinyl-Ala-Ala-Ala-4-nitroanilide) [Tanaka 1999b]; S102H (reduced efficiency for N-succinyl-Phe-Ala-Ala-4-nitroanilide, raised kcat for N-succinyl-Ala-Ala-Ala-4-nitroanilide) [Tanaka 1999b]; S102K (reduced efficiency for N-succinyl-Phe-Ala-Ala-4-nitroanilide, raised kcat for N-succinyl-Ala-Ala-Ala-4-nitroanilide) [Tanaka 1999b]; P240N (no effect on the specific activity, almost no effect on the thermostability of the protein) [Sakaguchi 2007]; P268T (no effect on the specific activity, mutation reduces the thermostability of the protein) [Sakaguchi 2007]; P5N (no effect on the specific activity, mutation reduces the thermostability of the protein) [Sakaguchi 2007]; P7I (no effect on the specific activity mutation strongly reduces the thermostability of the protein) [Sakaguchi 2007]; C194S (6% of wild type activity at 40°C, less thermostable than the wild type enzyme, similar secondary structure as the wild type enzyme) [Sakaguchi 2008a]; C99S (69% of wild type activity at 40°C, almost as stable as the wild type enzyme, similar secondary structure as the wild type enzyme) [Sakaguchi 2008a]; C99S/C194S (3% of wild type activity at 40°C, less thermostable than the wild type enzyme, similar secondary structure as the wild type enzyme) [Sakaguchi 2008a]; when the structure of VPR, a subtilisin-like protease isolated from Vibrio-strain PA44, is compared to a homology model of the more closely related aqualysin I a putative salt bridge between Asp17 and Arg259 is identified in the thermophilic protein, but not in VPR which has Asn15 and Lys257 in corresponding sites [Sigurdardottir 2009]
Variants in Thermus aquaticus: S22A (inactive mutant) [Sakaguchi 2008b]; D138N (site-sirected mutagenesis) [Sakaguchi 2014]; D17N (site-sirected mutagenesis, the mutant is less thermostable than the wild-type enzyme, although this may be partially due to increased autolysis) [Sakaguchi 2014]; D183N (site-sirected mutagenesis, the disruption of a salt bridge common to proteinase K subfamily enzymes in the D183N mutant results in a significant reduction in thermal stability, and a massive change in the content of the secondary structure compared to the wild-type enzyme) [Sakaguchi 2014]; D212N (site-sirected mutagenesis, thermal stability of D212N is similar to that of the wild-type enzyme at 70°C, but it is inactivated rapidly at 80°C, the mutant is more prone to unfolding at 80°C than the wild-type enzyme) [Sakaguchi 2014]; D58N (site-sirected mutagenesis) [Sakaguchi 2014]; E237Q (site-sirected mutagenesis, the mutant is less thermostable than the wild-type enzyme, although this may be partially due to increased autolysis. Disruption of a salt bridge in E237Q results in a rapid decrease of activity during incubation at 70°C and 80°C) [Sakaguchi 2014]; G262D (site-sirected mutagenesis) [Sakaguchi 2014]; G61D (site-sirected mutagenesis) [Sakaguchi 2014]; amino acid residues participating in salt bridges common to proteinase K subfamily members and intrinsic to the enzyme are replaced to disrupt the bridges one at a time [Sakaguchi 2014]; S277D (site-sirected mutagenesis) [Sakaguchi 2014]
Subunits in Thermus aquaticus: x * 28000, SDS-PAGE [Sakaguchi 2008a]

Enzyme: EC 3.4.21.111: aqualysin 1.
Class: Hydrolases > Acting on peptide bonds (peptidases) > Serine endopeptidases
Synonyms: Aq1, AQN, aqualysin I, S08.051
Protein in Thermus aquaticus: YT-1 [Green 1993, Kim 2000, Lin 1999, Tanaka 1998c, Tanaka 1998d, Tanaka 1999a, Matsuzawa 1988, Kwon 1988]; studied in [Kim 1997, Tanaka 1998a, Lin 1997, Tanaka 1998b, Tanaka 2000, Tanaka 1999b, Marie-Claire 2001, Kurosaka 1996, Matsuzawa 2004, Sakaguchi 2007, Sakaguchi 2008a, Sigurdardottir 2009, Sakaguchi 2008b, Verbauwhede 2018, Verbauwhede 2019]; pstI (P08594) [Sakaguchi 2014]

References:
[Green 1993] Green, P.R.; Oliver, J.D.; Strickland, L.C.; Toerner, D.R.; Matsuzawa, H.; Ohta, T. Purification, crystallization and preliminary X-ray investigation of aqualysin I, a heat-stable serine protease (1993), Acta Crystallogr. Sect. D, D49, 349-352.
[Kim 1997] Kim, D.W.; Lin, S.J.; Morita, S.; Terada, I.; Matsuzawa, H. A carboxy-terminal pro-sequence of aqualysin I prevents proper folding of the protease domain on its secretion by Saccharomyces cerevisiae (1997), Biochem. Biophys. Res. Commun., 231, 535-539.
[Kim 2000] Kim, D.W.; Matsuzawa, H. Requirement for the COOH-terminal pro-sequence in the translocation of aqualysin I across the cytoplasmic membrane in Escherichia coli (2000), Biochem. Biophys. Res. Commun., 277, 216-220.
[Tanaka 1998a] Tanaka, T.; Matsuzawa, H.; Ohta, T. Engineering of S2 site of aqualysin I; alteration of P2 specificity by excluding P2 side chain (1998), Biochemistry, 37, 17402-17407.
[Lin 1999] Lin, S.J.; Yoshimura, E.; Sakai, H.; Wakagi, T.; Matsuzawa, H. Weakly bound calcium ions involved in the thermostability of aqualysin I, a heat-stable subtilisin-type protease of Thermus aquaticus YT-1 (1999), Biochim. Biophys. Acta, 1433, 132-138.
[Lin 1997] Lin, S.J.; Kim, D.W.; Ryugo, Y.; Wakagi, T.; Matsuzawa, H. Increase of the protease activity of aqualysin I, a thermostable serine protease, by replacing Asn219 near the catalytic residue Ser222 (1997), Biosci. Biotechnol. Biochem., 61, 718-719.
[Tanaka 1998b] Tanaka, T.; Matsuzawa, H.; Ohta, T. Stability of thermostable enzyme, aqualysin I; a subtilisin-type serine protease from Thermus aquaticus YT-1 (1998), Biosci. Biotechnol. Biochem., 62, 1806-1808.
[Tanaka 1998c] Tanaka, T.; Matsuzawa, H.; Kojima, S.; Kumagai, I.; Miura, K.; Ohta, T. P1 specificity of aqualysin I (a subtilisin-type serine protease) from Thermus aquaticus YT-1, using P1-substituted derivatives of Streptomyces subtilisin inhibitor (1998), Biosci. Biotechnol. Biochem., 62, 2035-2038.
[Tanaka 1998d] Tanaka, T.; Matsuzawa, H.; Ohta, T. Substrate specificity of aqualysin I, a bacterial thermophilic alkaline serine protease from Thermus aquaticus YT-1: comparison with proteinase K, subtilisin BPN' and subtilisin Carlsberg (1998), Biosci. Biotechnol. Biochem., 62, 2161-2165.
[Tanaka 1999a] Tanaka, T.; Matsuzawa, H.; Ohta, T. Substrate specificity of aqualysin I altered by an organic solvent, DMSO (1999), Biosci. Biotechnol. Biochem., 63, 446-448.
[Tanaka 2000] Tanaka, T.; Kikuchi, Y.; Matsuzawa, H.; Ohta, T. Application of a metal switch to aqualysin I, a subtilisin-type bacterial serine protease, to the S3 site residues, Ser102 and Gly131 (2000), Biosci. Biotechnol. Biochem., 64, 2008-2011.
[Matsuzawa 1988] Matsuzawa, H.; Tokugawa, K.; Hamaoki, M.; Mizoguchi, M.; Taguchi, H.; Terada, I.; Kwon, S.T.; Ohta, T. Purification and characterization of aqualysin I (a thermophilic alkaline serine protease) produced by Thermus aquaticus YT-1 (1988), Eur. J. Biochem., 171, 441-447.
[Kwon 1988] Kwon, S.T.; Matsuzawa, H.; Ohta, T. Determination of the positions of the disulfide bonds in aqualysin I (a thermophilic alkaline serine protease) of Thermus aquaticus YT-1 (1988), J. Biochem., 104, 557-559.
[Tanaka 1999b] Tanaka, T.; Matsuzawa, H.; Ohta, T. Identification and designing of the S3 site of aqualysin I, a thermophilic subtilisin-related serine protease (1999), J. Biochem., 125, 1016-1021.
[Marie-Claire 2001] Marie-Claire, C.; Yabuta, Y.; Suefuji, K.; Matsuzawa, H.; Shinde, U. Folding pathway mediated by an intramolecular chaperone: the structural and functional characterization of the aqualysin I propeptide (2001), J. Mol. Biol., 305, 151-165.
[Kurosaka 1996] Kurosaka, K.; Ohta, T.; Matsuzawa, H. A 38 kDa precursor protein of aqualysin I (a thermophilic subtilisin-type protease) with a C-terminal extended sequence: its purification and in vitro processing (1996), Mol. Microbiol., 20, 385-389.
[Matsuzawa 2004] Matsuzawa, H. Aqualysin I (2004), Handbook of Proteolytic Enzymes (Barrett, A. J. , Rawlings, N. D. , Woessner, J. F. , Eds. ) Academic Press, 2, 1799-1800.
[Sakaguchi 2007] Sakaguchi, M.; Matsuzaki, M.; Niimiya, K.; Seino, J.; Sugahara, Y.; Kawakita, M. Role of proline residues in conferring thermostability on aqualysin I (2007), J. Biochem., 141, 213-220.
[Sakaguchi 2008a] Sakaguchi, M.; Takezawa, M.; Nakazawa, R.; Nozawa, K.; Kusakawa, T.; Nagasawa, T.; Sugahara, Y.; Kawakita, M. Role of disulfide bonds in a thermophilic serine protease aqualysin I from Thermus aquaticus YT-1 (2008), J. Biochem., 143, 625-632.
[Sigurdardottir 2009] Sigurdardottir, A.G.; Arnorsdottir, J.; Thorbjarnardottir, S.H.; Eggertsson, G.; Suhre, K.; Kristjansson, M.M. Characteristics of mutants designed to incorporate a new ion pair into the structure of a cold adapted subtilisin-like serine proteinase (2009), Biochim. Biophys. Acta, 1794, 512-518.
[Sakaguchi 2008b] Sakaguchi, M.; Niimiya, K.; Takezawa, M.; Toki, T.; Sugahara, Y.; Kawakita, M. Construction of an expression system for aqualysin I in Escherichia coli that gives a markedly improved yield of the enzyme protein (2008), Biosci. Biotechnol. Biochem., 72, 2012-2018.
[Sakaguchi 2014] Sakaguchi, M.; Osaku, K.; Maejima, S.; Ohno, N.; Sugahara, Y.; Oyama, F.; Kawakita, M. Highly conserved salt bridge stabilizes a proteinase K subfamily enzyme, Aqualysin I, from Thermus aquaticus YT-1 (2014), AMB Express, 4, 59.
[Verbauwhede 2018] Verbauwhede, A.E.; Lambrecht, M.A.; Fierens, E.; Hermans, S.; Shegay, O.; Brijs, K.; Delcour, J.A. Thermo-reversible inhibition makes aqualysin 1 from Thermus aquaticus a potent tool for studying the contribution of the wheat gluten network to the crumb texture of fresh bread (2018), Food Chem., 264, 118-125 .
[Verbauwhede 2019] Verbauwhede, A.; Lambrecht, M.; Fierens, E.; Shegay, O.; Brijs, K.; Delcour, J. Impact of aqualysin 1 peptidase from Thermus aquaticus on molecular scale changes in the wheat gluten network during bread baking (2019), Food Chem., 295, 599-606 .